Regulon: sigE regulon
Species: Mycobacterium tuberculosis H37Rv
Database: Abasy Atlas
Regulator gene: ECF RNA polymerase sigma factor SigE

Activated targets (3):
- sigK, ECF RNA polymerase sigma factor SigK: strong evidence
- sigB, RNA polymerase sigma factor SigB: strong evidence
- sigE, ECF RNA polymerase sigma factor SigE: strong evidence
